Enzyme: lytS
Species: Staphylococcus aureus
Database: iPTMnet
Note: the organism is that of the substrates

Substrates (phosphorylation sites) (1):
- lytS: H390 (UniProt); PMID 25491472
